MNXR170427: reaction in the MetaNetX namespace

Reaction: (3R)-hydroxy-4-methylpentanoyl-[ACP] (MNXM1090827) + NADP(+) (MNXM5) = 4-methyl-3-oxopentanoyl-[ACP] (MNXM1091341) + NADPH (MNXM738702)
Not balanced or not checked.
Compounds:
- (3R)-hydroxy-4-methylpentanoyl-[ACP] (MNXM1090827; rheaG:14094)
- NADP(+) (MNXM5; chebi:58349), C21H25N7O17P3, charge -3, SMILES NC(=O)C1=CC=C[N+]([C@@H]2O[C@H](COP(=O)([O-])OP(=O)([O-])OC[C@H]3O[C@@H](N4C=NC5=C4N=CN=C5N)[C@H](OP(=O)([O-])[O-])[C@@H]3O)[C@@H](O)[C@H]2O)=C1
- 4-methyl-3-oxopentanoyl-[ACP] (MNXM1091341; rheaG:9940)
- NADPH (MNXM738702; chebi:57783), C21H26N7O17P3, charge -4, SMILES NC(=O)C1=CN([C@@H]2O[C@H](COP(=O)([O-])OP(=O)([O-])OC[C@H]3O[C@@H](N4C=NC5=C4N=CN=C5N)[C@H](OP(=O)([O-])[O-])[C@@H]3O)[C@@H](O)[C@H]2O)C=CC1

The same reaction in each source database:
- Rhea 55112: 4-methyl-3-oxopentanoyl-[ACP] + NADPH + H(+) = (3R)-hydroxy-4-methylpentanoyl-[ACP] + NADP(+)
